Zinc finger protein 238 (gene ZNF238, UniProt A0JN76, BMDBP01703)

Organism: Bos taurus
Type: enzyme
General function: Involved in nucleic acid binding

Associated metabolites:
trans-Aconitic acid; Zinc